RAD17: innate immunity interactions
Curated in InnateDB. Organism: Homo sapiens.

Phosphorylation of RAD17 by ATM (phosphorylation reaction; ATM as enzyme, RAD17 as enzyme target). in-gel kinase assay, PMID 10608806